The Shh signaling pathway
Sonic hedgehog signaling in kidney fibrosis: a master communicator. Dong Zhou, et al. Sci China Life Sci. 2016 Sep;59(9):920-929. PMC5540157, Figure 1

Schematic illustration of the Shh signaling pathway. A, In Shh-producing cells, the Shh precursor is proteolytically cleaved to generate the N-Shh in the endoplasmic reticulum (ER). Secreted Shh contains two covalent cholesterol modifications: a C-terminal cholesterol moiety and a palmitoyl group is added at the N-terminus. Skn and Dispatched, mediate the release of Shh ligand. B, The canonical Shh signaling. In the inactive state, the transmembrane protein receptor Ptch1 interacts with and inhibits the activity of a seven transmembrane protein, Smo. Interactions with cytoplasmic proteins, including Fused and Sufu, the transcription factors Gli are prevented from entering the nucleus and downstream target genes expression are repressed. In the active state, Shh binding to Ptch1, which allows Smo activation, thereby activating the cascade that leads to the Gli transcription factors to exert their effects in the nucleus. C, The non-canonical Shh signaling. There are two types of non-canonical Shh signaling pathways, one is Ptch1-dependent which regulates cell apoptosis and proliferation, the second is Smo-dependent which associate with modulation of actin cytoskeleton-dependent processes. Shh, Sonic hedgehog. N-Shh, N-terminal Sonic hedgehog. Skn, Skinny hedgehog. Ptch1, Patched-1. Smo, Smoothened. Hhip1, Hedgehog-interacting protein 1. Fu, Fused. Sufu, Suppressor of fused. Gli, Glioma-associated oncogenes.

Candidate Homo sapiens genes, from OCR of the figure and alias matching: SHH, SMO, PTCH1, CCNB1, SRC, SUFU
